Hyaluronan-binding protein 2 (gene HABP2, UniProt Q14520, HMDBP11554, locus 10q25.3); also called FSAP, Factor VII-activating protease, Factor seven-activating protease, Hepatocyte growth factor activator-like protein, Hyaluronan-binding protein 2 27 kDa light chain, Hyaluronan-binding protein 2 27 kDa light chain alternate form, Hyaluronan-binding protein 2 50 kDa heavy chain, Hyaluronan-binding protein 2 50 kDa heavy chain alternate form, Plasma hyaluronan-binding protein

Organism: Homo sapiens
Type: enzyme
EC: 3.4.21.-
Location: Secreted
General function: Involved in serine-type endopeptidase activity
Specific function: Cleaves the alpha-chain at multiple sites and the beta- chain between 'Lys-53' and 'Lys-54' but not the gamma-chain of fibrinogen and therefore does not initiate the formation of the fibrin clot and does not cause the fibrinolysis directly. It does not cleave (activate) prothrombin and plasminogen but converts the inactive single chain urinary plasminogen activator (pro- urokinase) to the active two chain form. Activates coagulation factor VII
Domains: Trypsin (PF00089), Kringle (PF00051), EGF (PF00008)

Associated metabolites
Hyaluronic acid; Fibrin

Gene Ontology
Function: peptidase activity; serine-type endopeptidase activity; endopeptidase activity; peptidase activity, acting on l-amino acid peptides; hydrolase activity; catalytic activity
Process: macromolecule metabolic process; metabolic process; proteolysis; protein metabolic process

References
PMID 14702039, PMID 15489334, PMID 15164054, PMID 8827452, PMID 10754382, PMID 11217080, PMID 12578864